# droxinostat
Type: synthetic organic

Targets:
- histone deacetylase 3 [HDAC3] (inhibitor, inhibition, selective; pIC50 4.8; human; PMID 20053768)
- histone deacetylase 6 [HDAC6] (inhibitor, inhibition, selective; pIC50 5.6; human; PMID 20053768)
- histone deacetylase 8 [HDAC8] (inhibitor, inhibition, selective; pIC50 5.8; human; PMID 20053768)